isothiocyanate (cpd32581) in ModelSEED biochemistry

formula CNS, charge -1, mass 58.078

Synonyms: N#C-S(-); NCS-; Rhodanid; SCN(-); THIOCYANATE ION; Thiozyanat; [S-C#N](-); isothiocyanic acid

MetaCyc CPD-19512; ChEBI 18022

Formed in:
- Thiocyanate <=> isothiocyanate (rxn42499)
- indol-3-ylmethylisothiocyanate => 2 H+ + isothiocyanate + indole-3-carbinonium ion (rxn46131)
- HCN + H2S2O3 => H+ + Sulfite + isothiocyanate (rxn49102)
- NH3 + Carbonyl sulfide => H2O + 2 H+ + isothiocyanate (rxn49414)
Consumed in:
- S-Adenosyl-L-methionine + isothiocyanate <=> S-Adenosyl-homocysteine + methyl thiocyanate (rxn49809)
- H2O + isothiocyanate + 2 Fe(III)-[cytochrome c] <=> 2 H+ + S + Cyanate + 2 Fe(II)-[cytochrome c] (rxn55553)
- H2O2 + H+ + isothiocyanate => H2O + hypothiocyanous acid (rxn56709)